Network: TLR2/4-MAPK signaling pathway
KEGG network element N00438, Homo sapiens
Type: Reference

Definition
(TLR2,TLR4) -> (TIRAP+MYD88) -> (IRAK4+IRAK1) -> (TRAF6+TAK1+TAB2) -> (MEK,MKK3/6,MKK4/7) -> (ERK,p38,JNK) -> AP1

Steps
1. (TLR2,TLR4) activates (TIRAP+MYD88).
2. (TIRAP+MYD88) activates (IRAK4+IRAK1).
3. (IRAK4+IRAK1) activates (TRAF6+TAK1+TAB2) (TRAF6+MAP3K7+TAB2).
4. (TRAF6+TAK1+TAB2) activates (MEK,MKK3/6,MKK4/7) (MAP2K1, MAP2K2, MAP2K3, MAP2K6, MAP2K4, MAP2K7).
5. (MEK,MKK3/6,MKK4/7) activates (ERK,p38,JNK) (MAPK1, MAPK3, MAPK14, MAPK11, MAPK13, MAPK12, MAPK8, MAPK9, MAPK10).
6. (ERK,p38,JNK) activates AP1 (FOS, JUN).

Genes
TLR2; toll like receptor 2 (GeneID 7097)
TLR4; toll like receptor 4 (GeneID 7099)
TIRAP; TIR domain containing adaptor protein (GeneID 114609)
MYD88; MYD88, innate immune signal transduction adaptor (GeneID 4615)
IRAK4; interleukin 1 receptor associated kinase 4 (GeneID 51135)
IRAK1; interleukin 1 receptor associated kinase 1 (GeneID 3654)
TRAF6; TNF receptor associated factor 6 (GeneID 7189)
MAP3K7; mitogen-activated protein kinase kinase kinase 7 (GeneID 6885)
TAB2; TGF-beta activated kinase 1 (MAP3K7) binding protein 2 (GeneID 23118)
MAP2K1; mitogen-activated protein kinase kinase 1 (GeneID 5604)
MAP2K2; mitogen-activated protein kinase kinase 2 (GeneID 5605)
MAP2K3; mitogen-activated protein kinase kinase 3 (GeneID 5606)
MAP2K6; mitogen-activated protein kinase kinase 6 (GeneID 5608)
MAP2K4; mitogen-activated protein kinase kinase 4 (GeneID 6416)
MAP2K7; mitogen-activated protein kinase kinase 7 (GeneID 5609)
MAPK1; mitogen-activated protein kinase 1 (GeneID 5594)
MAPK3; mitogen-activated protein kinase 3 (GeneID 5595)
MAPK14; mitogen-activated protein kinase 14 (GeneID 1432)
MAPK11; mitogen-activated protein kinase 11 (GeneID 5600)
MAPK13; mitogen-activated protein kinase 13 (GeneID 5603)
MAPK12; mitogen-activated protein kinase 12 (GeneID 6300)
MAPK8; mitogen-activated protein kinase 8 (GeneID 5599)
MAPK9; mitogen-activated protein kinase 9 (GeneID 5601)
MAPK10; mitogen-activated protein kinase 10 (GeneID 5602)
FOS; Fos proto-oncogene, AP-1 transcription factor subunit (GeneID 2353)
JUN; Jun proto-oncogene, AP-1 transcription factor subunit (GeneID 3725)

Network maps
TLR signaling (nt06517)
Hepatocellular carcinoma (nt06263)
Human immunodeficiency virus 1 (HIV-1) (nt06161)
Hepatitis B virus (HBV) (nt06162)
Pathogenic Escherichia coli (nt06180)
Shigella (nt06182)
Yersinia (nt06183)

Pathways
Toll-like receptor signaling pathway (hsa04620)

References
Liew FY et al. Negative regulation of toll-like receptor-mediated immune responses. Nat Rev Immunol 5:446-58 (2005) doi:10.1038/nri1630
Bernard NJ and O'Neill LA. Mal, more than a bridge to MyD88. IUBMB Life 65:777-86 (2013) doi:10.1002/iub.1201
